Protein: MXI1 (MAX interactor 1, dimerization protein)
Species: Homo sapiens
Database: PhosphoSitePlus regulatory sites
Protein type: DNA-binding; Oncoprotein
UniProt: P50539

Modified sites with a known effect (1):
- S195 phosphorylation: HGEVDNIsTTSISDI | function: molecular association, regulation | process: cell cycle regulation; carcinogenesis, inhibited; DNA repair, inhibited | protein binding: Mad1 (induced); CDC20 (disrupted) | PMID 35309941
